Lipoprotein-releasing system ATP-binding protein LolD (lolD, b1117, UniProt P75957)

Organism: Escherichia coli K-12 MG1655
EC: 7.6.2.-
General function: protein localization to outer membrane
Specific function: Part of the ABC transporter complex LolCDE involved in the translocation of mature outer membrane-directed lipoproteins, from the inner membrane to the periplasmic chaperone, LolA. Responsible for the formation of the LolA-lipoprotein complex in an ATP-dependent manner. Such a release is dependent of the sorting-signal (absence of an Asp at position 2 of the mature lipoprotein) and of LolA.

Gene Ontology
Function: ATP binding; ATP-binding cassette (ABC) transporter complex; ATPase activity; lipoprotein localization to outer membrane; lipoprotein transport; lipoprotein transporter activity; plasma membrane; protein complex; protein localization to outer membrane